RET1 (SGD:S000005733)
Organism: Saccharomyces cerevisiae S288C
Type: Gene Ontology causal activity model

Annotated activities:
- RET1 acts in tRNA transcription by RNA polymerase III [PMID 3905793]
- RET1 has zinc ion binding [PMID 30358795]
Other statements:
- RET1 (contributes to DNA-directed RNA polymerase activity) [PMID 3905793]
- RET1 (part of RNA polymerase III complex) [PMID 3905793]